SNARE complex (VAMP2, SNAP25, STX13)

Organism: Homo sapiens

Subunits:
Synaptosomal-associated protein 25 (SNAP25, UniProt P60880). t-SNARE involved in the molecular regulation of neurotransmitter release. May play an important role in the synaptic function of specific neuronal systems. Associates with proteins involved in vesicle docking and membrane fusion. Regulates plasma membrane recycling through its interaction with CENPF
Syntaxin-12 (STX12, UniProt Q86Y82). SNARE that acts to regulate protein transport between late endosomes and the trans-Golgi network. The SNARE complex containing STX6, STX12, VAMP4 and VTI1A mediates vesicle fusion (in vitro) (By similarity).
Vesicle-associated membrane protein 2 (VAMP2, UniProt P63027). Involved in the targeting and/or fusion of transport vesicles to their target membrane.